Organism: Homo sapiens

Ligands in cell-cell communication lists:
APP (Amyloid-beta precursor protein): listed by CellTalkDB, LIANA consensus; PMID 24069330
PTGES (Prostaglandin E synthase): listed by OmniPath ligrecextra, Pavlicev 2017; PMID 34949672, 21508345
PTGES2 (Prostaglandin E synthase 2): listed by OmniPath ligrecextra, Pavlicev 2017; PMID 34949672, 21508345
PTGES3 (Prostaglandin E synthase 3): listed by OmniPath ligrecextra, Pavlicev 2017; PMID 34949672, 21508345
Prostaglandin D2: listed by MEBOCOST, MetaLinksDB; metabolite receptor; metabolite activation
Prostaglandin E2: listed by MEBOCOST, MetaLinksDB; metabolite receptor; metabolite activation; metabolite binding; score 998; metabolite inhibition; PMID 17761898
(-)-Morphine: listed by MetaLinksDB; metabolite binding; score 382
19-Hydroxy-PGE2: listed by MetaLinksDB; metabolite activation; metabolite binding; score 833
2-Arachidonyl Glycerol ether: listed by MetaLinksDB; metabolite binding; score 205
ADCYAP1 (Pituitary adenylate cyclase-activating polypeptide): listed by NicheNet v1; predicted
ADM (Pro-adrenomedullin): listed by NicheNet v1; predicted
ADM2 (Protein ADM2): listed by NicheNet v1; predicted
AVP (Vasopressin-neurophysin 2-copeptin): listed by NicheNet v1; predicted
Acetaldehyde: listed by MetaLinksDB; metabolite binding; score 322
Adenosine: listed by MetaLinksDB; metabolite binding; score 921
Alfentanil: listed by MetaLinksDB; metabolite binding; score 273
Amitriptyline: listed by MetaLinksDB; metabolite binding; score 286
Amoxapine: listed by MetaLinksDB; metabolite binding; score 214
Amphetamine: listed by MetaLinksDB; metabolite binding; score 275
Anandamide: listed by MetaLinksDB; metabolite binding; score 211
CALCA (Calcitonin gene-related peptide 1): listed by NicheNet v1; predicted
CALCB (Calcitonin gene-related peptide 2): listed by NicheNet v1; predicted
CGA (Glycoprotein hormones alpha chain): listed by NicheNet v1; predicted
CRH (Corticotropin-releasing hormone): listed by NicheNet v1; predicted
Carvedilol: listed by MetaLinksDB; metabolite binding; score 274
Chlorpromazine: listed by MetaLinksDB; metabolite binding; score 267
Ciprofloxacin: listed by MetaLinksDB; metabolite binding; score 282
Clenbuterol: listed by MetaLinksDB; metabolite binding; score 276
Cyclohexylamine: listed by MetaLinksDB; metabolite binding; score 307
D-Mannose: listed by MetaLinksDB; metabolite binding; score 322
Desipramine: listed by MetaLinksDB; metabolite binding; score 280
Dopamine: listed by MetaLinksDB; metabolite binding; score 925
FSHB (Follitropin subunit beta): listed by NicheNet v1; predicted
GCG (Pro-glucagon): listed by NicheNet v1; predicted
GHRH (Somatoliberin): listed by NicheNet v1; predicted
GIP (Gastric inhibitory polypeptide): listed by NicheNet v1; predicted
Glycine: listed by MetaLinksDB; metabolite binding; score 283
Histamine: listed by MetaLinksDB; metabolite binding; score 935; metabolite activation
IAPP (Islet amyloid polypeptide): listed by NicheNet v1; predicted
INSL3 (Insulin-like 3): listed by NicheNet v1; predicted
Indomethacin: listed by MetaLinksDB; metabolite binding; score 960; metabolite inhibition
LHB (Lutropin subunit beta): listed by NicheNet v1; predicted
Misoprostol: listed by MetaLinksDB; metabolite binding; score 904; metabolite activation
Norepinephrine: listed by MetaLinksDB; metabolite binding; score 922
Nortriptyline: listed by MetaLinksDB; metabolite binding; score 286
Oxymetazoline: listed by MetaLinksDB; metabolite binding; score 270
PA(16:0/16:0): listed by MetaLinksDB; metabolite binding; score 322
PE(16:0/16:0): listed by MetaLinksDB; metabolite binding; score 322
PGE2 (made or released through PTGES): listed by CellChatDB v2; Prostaglandin signalling; non-protein signaling; PMID 34949672, 21508345
PGE2 (made or released through PTGES2): listed by CellChatDB v2; Prostaglandin signalling; non-protein signaling; PMID 34949672, 21508345
PGE2 (made or released through PTGES3): listed by CellChatDB v2; Prostaglandin signalling; non-protein signaling; PMID 34949672, 21508345
POMC (Pro-opiomelanocortin): listed by NicheNet v1; predicted
PTGDS (Prostaglandin-H2 D-isomerase): listed by Pavlicev 2017
PTGIS (Prostacyclin synthase): listed by Pavlicev 2017
PTGS2 (Prostaglandin G/H synthase 2): listed by Pavlicev 2017
PTH (Parathyroid hormone): listed by NicheNet v1; predicted
PTHLH (Parathyroid hormone-related protein): listed by NicheNet v1; predicted
Palmitic acid: listed by MetaLinksDB; metabolite binding; score 467; metabolite activation
Polyoxyethylene 40 monostearate: listed by MetaLinksDB; metabolite binding; score 287
Prazosin: listed by MetaLinksDB; metabolite binding; score 366
Prostaglandin E1: listed by MetaLinksDB; metabolite binding; score 942; metabolite inhibition; metabolite activation
ProstaglandinE2 (made or released through PTGES): listed by CellPhoneDB v5; Signaling by Prostaglandin; ligand-receptor
ProstaglandinE2 (made or released through PTGES2): listed by CellPhoneDB v5; Signaling by Prostaglandin; ligand-receptor
ProstaglandinE2 (made or released through PTGES3): listed by CellPhoneDB v5; Signaling by Prostaglandin; ligand-receptor
RLN1 (Prorelaxin H1): listed by NicheNet v1; predicted
RLN2 (Prorelaxin H2): listed by NicheNet v1; predicted
RLN3 (Relaxin-3): listed by NicheNet v1; predicted
Retinal: listed by MetaLinksDB; metabolite binding; score 322
SCT (Secretin): listed by NicheNet v1; predicted
Serotonin: listed by MetaLinksDB; metabolite binding; score 928
TSHB (Thyrotropin subunit beta): listed by NicheNet v1; predicted
Tamsulosin: listed by MetaLinksDB; metabolite binding; score 325
Thioproperazine: listed by MetaLinksDB; metabolite binding; score 275
Thymidine: listed by MetaLinksDB; metabolite binding; score 205
Trazodone: listed by MetaLinksDB; metabolite binding; score 209
Trehalose: listed by MetaLinksDB; metabolite binding; score 322
VIP (VIP peptides): listed by NicheNet v1; predicted
Valsartan: listed by MetaLinksDB; metabolite binding; score 417; metabolite activation
beta-Ionone: listed by MetaLinksDB; metabolite binding; score 322

Receptor: PTGER2
Protein name: Prostaglandin E2 receptor EP2 subtype